Pathway figure: MiR-650 represses high-risk non-metastatic colorectal cancer progression via inhibition of AKT2/GSK3B/E-cadherin pathway
Paper: MiR-650 represses high-risk non-metastatic colorectal cancer progression via inhibition of AKT2/GSK3β/E-cadherin pathway. Chunxian Zhou, et al. Oncotarget. 2017 Jul 25;8(30):49534-49547. PMC5564786, F6
Automatic matches of the figure's words to Homo sapiens gene names (unchecked): AKT2, MIR650, GSK3B, CTNNB1

Caption: Green: under-expressed. Magenta: over-expressed.
